Pathway figure: Central GAi2 Protein Mediated Neuro-Hormonal Control of Blood Pressure and Salt Sensitivity
Paper: Central Gαi2 Protein Mediated Neuro-Hormonal Control of Blood Pressure and Salt Sensitivity. Razie Amraei, et al. Front Endocrinol (Lausanne). 2022;13:895466. PMC9275552, F2

Caption: Schematic representation of the proposed physiological role of paraventricular nucleus (PVN) Gαi2 proteins in salt resistance. In response to high dietary-sodium intake, upregulation of PVN Gαi2 proteins acts as peripherally sensed sodium-responsive “anti-hypertensive” pathway that mediates systemic sympathoinhibition, natriuresis and central anti-inflammatory responses to maintain normotension and a salt resistant phenotype. Image was generated using BioRender.
